Left side:
- (4Z,7Z,10Z,13Z,16Z,19Z)-docosahexaenoate: CHEBI:77016; formula C22H31O2, charge -1; SMILES CC/C=C\C/C=C\C/C=C\C/C=C\C/C=C\C/C=C\CCC(=O)[O-]
- O2 [dioxygen]: CHEBI:15379; formula O2, charge 0; SMILES O=O
Right side:
- 7-hydroperoxy-(4Z,8E,10Z,13Z,16Z,19Z)-docosahexaenoate [7-hydroperoxy-(4Z,8E,10Z,13Z,16Z,19Z)-docosahexaenoate(1−)]: CHEBI:145816; formula C22H31O4, charge -1; SMILES CC/C=C\C/C=C\C/C=C\C/C=C\C=C\C(C/C=C\CCC(=O)[O-])OO
Reaction SMILES (left to right): CC/C=C\C/C=C\C/C=C\C/C=C\C/C=C\C/C=C\CCC(=O)[O-].O=O>>CC/C=C\C/C=C\C/C=C\C/C=C\C=C\C(C/C=C\CCC(=O)[O-])OO
Status: approved, chemically balanced.

Literature: PMID:31664810

These participants make up RHEA:62604: (4Z,7Z,10Z,13Z,16Z,19Z)-docosahexaenoate + O2 = 7-hydroperoxy-(4Z,8E,10Z,13Z,16Z,19Z)-docosahexaenoate
